MNXR158013: 3-hydroxyacyl-CoA dehydrogenase (acetoacetyl-CoA)

Reaction: S 3 Hydroxybutyryl CoA + NAD(+) = NADH + acetoacetyl-CoA
Not balanced or not checked.

The same reaction in each source database:
- BiGG HACD1m_1 (3-hydroxyacyl-CoA dehydrogenase (acetoacetyl-CoA)): Nicotinamide adenine dinucleotide + S  3 Hydroxybutyryl CoA C25H38N7O18P3S = Acetoacetyl-CoA + H+ + Nicotinamide adenine dinucleotide - reduced
